MNXR203295: reaction in the MetaNetX namespace

Reaction: NADH + a 1,2-diacyl-sn-glycero-3-phospho-(1'-sn-glycerone) + H(+) = a 1,2-diacyl-sn-glycero-3-phospho-(1'-sn-glycerol) + NAD(+)
Mass and charge balanced.
Compounds:
- NADH (MNXM10; chebi:57945), C21H27N7O14P2, charge -2, SMILES NC(=O)C1=CN([C@@H]2O[C@H](COP(=O)([O-])OP(=O)([O-])OC[C@H]3O[C@@H](N4C=NC5=C4N=CN=C5N)[C@H](O)[C@@H]3O)[C@@H](O)[C@H]2O)C=CC1
- a 1,2-diacyl-sn-glycero-3-phospho-(1'-sn-glycerone) (MNXM1561397; chebi:231792), C8H10O10P*2, charge -1, SMILES [*]C(=O)OC[C@H](COP(=O)([O-])OCC(=O)CO)OC([*])=O
- H(+) (MNXM1; mnx:PROTON), H, charge 1, SMILES [H+]
- a 1,2-diacyl-sn-glycero-3-phospho-(1'-sn-glycerol) (MNXM1364377; chebi:64716), C8H12O10P*2, charge -1, SMILES [*]C(=O)OC[C@H](COP(=O)([O-])OC[C@@H](O)CO)OC([*])=O
- NAD(+) (MNXM8; chebi:57540), C21H26N7O14P2, charge -1, SMILES NC(=O)C1=CC=C[N+]([C@@H]2O[C@H](COP(=O)([O-])OP(=O)([O-])OC[C@H]3O[C@@H](N4C=NC5=C4N=CN=C5N)[C@H](O)[C@@H]3O)[C@@H](O)[C@H]2O)=C1

The same reaction in each source database:
- Rhea 81099: a 1,2-diacyl-sn-glycero-3-phospho-(1'-sn-glycerol) + NAD(+) = a 1,2-diacyl-sn-glycero-3-phospho-(1'-sn-glycerone) + NADH + H(+)
